pyruvate carboxylase

Organism: Saccharomyces cerevisiae S288C

Subunits
pyruvate carboxylase 2 (PYC2, UniProt P32327), EC 6.4.1.1. Pyruvate carboxylase catalyzes a 2-step reaction, involving the ATP-dependent carboxylation of the covalently attached biotin in the first step and the transfer of the carboxyl group to pyruvate in the second.
pyruvate carboxylase 1 (PYC1, UniProt P11154), EC 6.4.1.1. Pyruvate carboxylase catalyzes a 2-step reaction, involving the ATP-dependent carboxylation of the covalently attached biotin in the first step and the transfer of the carboxyl group to pyruvate in the second.

Reactions catalysed
Adenosine triphosphate + Pyruvic acid + Hydrogen carbonate <=> Adenosine diphosphate + Phosphate + Oxalacetic acid